MNXR135479: endoglycosylceramidase

Reaction: Ceramide (MNXM1105911) = H2O (WATER)
Not balanced or not checked.
Compounds:
- Ceramide (MNXM1105911; seedM:cpd00167), C19H36NO3*, charge 0, SMILES [*]C(=O)N[C@@H](CO)[C@H](O)/C=C/CCCCCCCCCCCCC
- H2O (WATER; mnx:WATER), H2O, charge 0, SMILES [H]O[H]
EC numbers: 3.2.1.123 (endoglycosylceramidase)

The same reaction in each source database:
- ModelSEED rxn07066: H2O = Ceramide
